Ortholog: ATP-dependent RNA helicase DOB1
KEGG ortholog K12598
Symbol: MTR4, SKIV2L2
EC: 5.6.2.6

Pathways:
* RNA degradation (map03018)

Functional classification:
* KEGG Orthology (KO) > Brite Hierarchies > Protein families: genetic information processing > Messenger RNA biogenesis
* KEGG Orthology (KO) > Brite Hierarchies > Protein families: genetic information processing > Spliceosome
* KEGG Orthology (KO) > Brite Hierarchies > Protein families: genetic information processing > Ribosome biogenesis
* KEGG Orthology (KO) > Brite Hierarchies > Protein families: genetic information processing > Transfer RNA biogenesis
* Enzymes > 5. Isomerases > 5.6  Isomerases altering macromolecular conformation > 5.6.2  Enzymes altering nucleic acid conformation > 5.6.2.6  RNA 3'-5' helicase
* Messenger RNA biogenesis > Eukaryotic type > mRNA degradation factors > 3'-5' decay > TRAMP complex
* Spliceosome > Complex B > U4/U6.U5 tri-snRNP components > U4/U6.U5 tri-snRNP related factors
* Spliceosome > Complex C > U4/U6.U5 tri-snRNP components > U4/U6.U5 tri-SnRNP related factors
* Ribosome biogenesis > Eukaryotic type > Pre-60S particles > Helicases
* Transfer RNA biogenesis > Eukaryotic type > tRNA degradation factors > TRAMP complex

Genes in model organisms:
* Homo sapiens (human): MTREX
* Mus musculus (house mouse): Mtrex
* Drosophila melanogaster (fruit fly): Mtr4
* Caenorhabditis elegans (nematode): mtr-4
* Saccharomyces cerevisiae (budding yeast): MTR4
* Arabidopsis thaliana (thale cress): MTR4, HEN2
* Rattus norvegicus (rat): Mtrex
* Danio rerio (zebrafish): mtrex
* Schizosaccharomyces pombe (fission yeast): mtr4, mtl1
* Oryza sativa japonica (Japanese rice): 4349924, 9268439

Cross-references:
* COG: COG0513
* GO: 0034458

References:
* Vanacova S et al. A new yeast poly(A) polymerase complex involved in RNA quality control. PLoS Biol 3:e189 (2005) doi:10.1371/journal.pbio.0030189
* Schilders G et al. C1D and hMtr4p associate with the human exosome subunit PM/Scl-100 and are involved in pre-rRNA processing. Nucleic Acids Res 35:2564-72 (2007) doi:10.1093/nar/gkm082
